2-methylbutyric acid 4-((1,3)dioxan-5-ylmethoxyimino)-8-(2-(4-hydroxy-6-oxo-tetrahydropyran-2-yl)ethyl -7-methyl-6-oxo-1,2,3,4,6,7,8,8a-octahydronaphthyl)heptanoate
Rattus norvegicus, Comparative Toxicogenomics Database, MeSH C518576

2-methylbutyric acid 4-((1,3)dioxan-5-ylmethoxyimino)-8-(2-(4-hydroxy-6-oxo-tetrahydropyran-2-yl)ethyl -7-methyl-6-oxo-1,2,3,4,6,7,8,8a-octahydronaphthyl)heptanoate results in decreased expression of mRNA:
- Cited2, Crem, Dmac2l, Egr1, Exoc2, Fbxo38, Fdps, G0s2, H2az1, Nog, Pdpk1, Pja2, Plaa, Pnn, Rapgef4, Slc12a2, Ttn, Tubgcp6, Xrn2 (PMID 17327690)

2-methylbutyric acid 4-((1,3)dioxan-5-ylmethoxyimino)-8-(2-(4-hydroxy-6-oxo-tetrahydropyran-2-yl)ethyl -7-methyl-6-oxo-1,2,3,4,6,7,8,8a-octahydronaphthyl)heptanoate results in increased expression of mRNA:
- Actc1, Cebpd, Cfd, Ctss, Errfi1, Nfkbia, Pdk4, Tnxa-ps1, Vps33a (PMID 17327690)
